Simplified Models For Gas Exchange In The Human Lungs (CellML model)

Publication: PMID 16038941

Data from several different experiments suggest that complex interactions between the respiratory system and cardiac output exist in humans. Such interactions include the synchronisation between lung ventilation rate and the heart beat, and other examples. Mathematical models to describe the mechanisms underlying these interactions are being developed with the aim of improving our understanding of these physiological phenomena.
Historically, gas exchange in the lungs has been modelled and studied at various different levels of detail. The 2005 paper by Alona Ben-Tal described here presents a hierarchy of models of increasing complexity for gas exchange in the human lungs:
Model A: The first model represents the lung as an inflexible, single compartment (see below);
Model B: The second model represents the lung as a flexible, single compartment (see below);
Model C: The third model represents the lung as a flexible, single compartment with gas exchange (see below); and
Model D: The final model represents the respiratory system as a flexible, multi-compartmental model with gas exchange and gas transport (see below).
The models developed in this paper provide a mathematical framework which is able to link together molecular scale and whole systems scale models. As an integral part of developing this framework, two commonly made assumptions have been re-examined:
1) the hidden assumption that air flow through the mouth is equal to the rate of volume change in the lungs; and
2) the assumption that the process of oxygen binding to hemoglobin is at near equilibrium.
Conditions under which these assumptions are valid have been studied, and the models are sufficiently flexible to be able to qualitatively explain a range of physiological observations.
The models have been described here in CellML (the raw CellML descriptions of the four different Ben-Tal 2005 models can be downloaded in various formats as described in ).
The CellML files provided below represent the 2 different versions of the aforementioned models A,B,C and D.
model diagram Schematic diagram of inflexible lung model.
model diagram Schematic diagram of flexible lung model.
model diagram Schematic diagram of flexible lung model with gas exchange.
model diagram Schematic diagram of flexible lung model with gas exchange and gas transport.
The complete original paper reference is cited below:
Simplified models for gas exchange in the human lungs, Alona Ben-Tal, 2006. Journal of Theoretical Biology , 238(2), 474-495. PubMed ID: 16038941
Full text (HTML) and PDF versions of the article are available to subscribers on the Journal of Theoretical Biology website.

Component equations
  values: PA = 760 mmHg, Pm = 760 mmHg, R = 1 mmHg second per litre, q = 0 litre per second, k = 1.38065e-23 m2 kg per K second2, T = 310 kelvin
  d(PA)/dtime = Pm / (V0 * R) * (Pm - PA)
  V0 = n * k * T / PA
  R = (Pm - PA) / q
  d(n)/dtime = k * T / (Pm - q)